Pathway: heme O biosynthesis
Organism: Methylocella silvestris (strain DSM 15510 / CIP 108128 / LMG 27833 / NCIMB 13906 / BL2)

Class: Porphyrin-containing compound metabolism

Sub-pathway: heme O from protoheme
Step 1 of 1: Protoheme IX farnesyltransferase, gene ctaB (Msil_1239), UniProt B8EPK3, EC 2.5.1.141
  heme b + (2E,6E)-farnesyl diphosphate + H2O = Fe(II)-heme o + diphosphate [RHEA:28070]
  Location: Cell inner membrane; Multi-pass membrane protein
  Function: Converts heme B (protoheme IX) to heme O by substitution of the vinyl group on carbon 2 of heme B porphyrin ring with a hydroxyethyl farnesyl side group.
  Evidence for the pathway: by sequence model
